Curated chemical-gene interactions, Comparative Toxicogenomics Database
Organism: Rattus norvegicus

Effects on cell and tissue processes:
- the compound results in decreased xenobiotic transport across blood-brain barrier, in Blood-Brain Barrier (PMID 2117062)
- [the compound results in decreased xenobiotic transport across blood-brain barrier] which results in decreased transport of Acetic Acid, in Blood-Brain Barrier (PMID 2117062)
- [the compound results in decreased xenobiotic transport across blood-brain barrier] which results in decreased transport of Salicylic Acid, in Blood-Brain Barrier (PMID 2117062)

Compound: propicillin (MeSH C100135)
